# L10_leader regulon

Organism: Lactobacillus acidophilus NCFM
Source: RegPrecise 3
Regulator type: RNA regulatory element
Size: 2 genes in 1 operons
Method: comparative genomics reconstruction; positions are relative to the first gene's start codon

Regulated operons:
- rplJ-rplL. Element: GTTAATTGTAAATTC... at -163 (score 70.2). Genes: rplJ (LBA0369): 50S ribosomal protein L10; rplL (LBA0370): LSU ribosomal protein L7/L12 (P1/P2).

Biological process: Ribosome biogenesis
Regulator family: RF00557
Regulog: L10_leader - Lactobacillaceae
